CXCR3 (chemokine (C-X-C motif) receptor 3)
Signalling relations curated in SPIKE. Organism: Homo sapiens.

Member of: Rhodopsin-gamma (family)
Upstream: CXCL9 activates (+) CXCR3 by physical interaction [Weng 1998, PMID 9660793]
Upstream: CXCL10 activates (+) CXCR3 by physical interaction [Tensen 1999, PMID 10233762] [Campanella 2003, PMID 12571234]
Interacts with: CXCL10 (IP) [PMID 16189514]; CXCL11 (IP) [PMID 16189514]; CXCL13 (IP) [PMID 16189514]